# SM3
KEGG glycan G10258
Also called: (Gal)1 (Glc)1 (S)1 (Cer)1

Properties
Mass: 404.3 (Cer)
Composition: (Gal)1 (Glc)1 (S)1 (Cer)1

References
Ideo H et al. Galectin-4 binds to sulfated glycosphingolipids and carcinoembryonic antigen in patches on the cell surface of human colon adenocarcinoma cells.
